Pathway figure: Pulmonary vascular inflammation with fatal coronavirus disease 2019 (COVID-19): possible role for the NLRP3 inflammasome
Paper: Pulmonary vascular inflammation with fatal coronavirus disease 2019 (COVID-19): possible role for the NLRP3 inflammasome. Oindrila Paul, et al. Respir Res. 2022;23:25. PMC8830114, F4

Caption: A ARDS (and mechanical ventilation) associated with COVID-19 seems to be largely responsible for activation of the NLRP3 inflammasome. This pathway seems to be ARDS related and not COVID-19 (SARS CoV2 virus infection) specific. B Overview of SARS-CoV-2 entry, infection and endothelial inflammation and cell death. As is well established, oral nasopharyngeal entry of SARS-CoV-2 is followed by its binding to the alveolar epithelium. The infected pneumocytes secrete cytokine and chemokines, which attract neutrophils to the alveolar space, leading to a possible breach of the alveolar wall. Meanwhile, endothelial cells overexpress NLRP3 as we observed in the autopsies (either by infection, or via increased amounts of chemokines and cytokines). The NLRP3 pathway drives endothelial pyroptosis. This leads to breakdown of the endothelial-alveolar barrier and causes interstitial and alveolar space flooding. Endothelial cell death and debris activate coagulation cascades that promotes thrombi formation
